Text mining of the figure suggests these Homo sapiens genes: DCSTAMP, LRP1, KLF6, AN, AXL, AXIN1
Text mining of the figure suggests these Mus musculus genes: fc, Lrp1, Klf6, Axl, Axin1

Caption: Mechanisms of ApoBDs action in diseases. ApoBDs carry various cargos such as miRNA, DNA, and proteins, which regulate the phenotype of target cells through the aforementioned pathways or synergistic mechanisms, thereby influencing disease progression or tissue repair
Paper: ApoBDs: a paradigm shift from cellular debris to therapeutic vehicles. Zixuan Xiong, et al. Front Endocrinol (Lausanne). 2025;16(NA). PMC12310468, F3
Pathway figure: ApoBDs action in diseases
